MNXR95500: ATP:D-fructose 1-phosphotransferase

Reaction: beta-D-fructose 1-phosphate + ADP = ATP + Beta-D-fructose
Not balanced or not checked.
EC numbers: 2.7.1.3 (ketohexokinase)

The same reaction in each source database:
- BiGG AF1PT (ATP:D-fructose 1-phosphotransferase): ADP C10H12N5O10P2 + D-Fructose 1-phosphate + H+ = ATP C10H12N5O13P3 + Beta-D-fructose
